EC 3.2.1.1: alpha-amylase (BRENDA) (part 12 of 48)

Metals and ions (continued):
- Ca2+ (optimal activation at 15 mM); Micrococcus luteus [Ilori 1997]
- Ca2+ (presence of an extra Ca2+-binding region between the A and C domains responsible for higher thermostability of this enzyme); Bacillus licheniformis [Roy 2015]
- Ca2+ (required); Pisum sativum, Homo sapiens, Alicyclobacillus acidocaldarius, Bacillus sp. (in: Bacteria), Lepidium sativum, uncultured bacterium, Cryptococcus sp. S-2 [Beers 1990, Pierre 1984, Kindle 1983, Chi 2010, Kato-Noguchi 2010, Peng 2018]
- Ca2+ (slight activator at concentrations below 150 mM, activating only a maximum of 3% at 100 mM, and a slight inhibitor at higher concentrations (8% of the initial activity at 200 mM)); Haloferax mediterranei [Perez-Pomares 2003]
- Ca2+ (slightly improves enzymatic activity); Geobacillus stearothermophilus [Al-Qodah 2006]
- Ca2+ (stabilizes the enzyme); Geobacillus thermodenitrificans [Ezeji 2006]
- Ca2+ (stabilizes the partially purified enzyme against thermal inactivation); Aspergillus oryzae [Patel 2005]
- Ca2+ (stimulates); Thermoanaerobacter thermohydrosulfuricus, Bacillus licheniformis, Geobacillus stearothermophilus, Bacteria, Lipomyces starkeyi [Melasniemi 1987, Krishnan 1983, Kindle 1983, Sugita 1997, Kang 2004]
- Ca2+ (strictly dependent, retaining below 20% activity in the absence of CaCl2. The optimal concentration is ca. 0.2 mM); Halothermothrix orenii [Tan 2008]
- Ca2+ (strongly activating); Pseudoalteromonas sp. 2-3 [Sanchez 2019]
- Ca2+ (the Ca2+-binding residue Asp233 affects significantly the alpha-amylase specific activity); Bacillus amyloliquefaciens [Liu 2010b]
- Ca2+ (the activity of the alpha-amylase AI is increased 1.5fold in the presence of 4 mM Ca2+); Citrus sinensis [Mohamed 2010]
- Ca2+ (the enzyme is Ca2+-protein. Removal of Ca2+ by dialysis against water causes irreversible inactivation of the enzyme); Tenebrio molitor [Buonocore 1976b]
- Ca2+ slightly activating at 5-10 mM Exiguobacterium sp. SH3 K+ slightly activating at 5-10 mM Exiguobacterium sp. SH3 Li+ slightly activating at 5-10 mM Exiguobacterium sp. SH3 Mg2+ slightly activating at 5-10 mM Exiguobacterium sp. SH3 no or poor effects by 5-10 mM of Mn2+, Cu2+, Zn2+, and Fe2+ Exiguobacterium sp. SH3 Na+ slightly activating at 5-10 mM Exiguobacterium sp. SH3 NaCl Amy-E not only is halotolerant but also its activity is stimulated at high salt concentrations in the range of 1-5 M, activates 20% at 2 M Exiguobacterium sp. SH3; Exiguobacterium sp. [Emampour 2015]
- CaCl2 (2 mM, pH 6.5, 50°C, 115% relative activity); Haliotis discus discus [Nikapitiya 2009]
- CaCl2 (5 mM, pH 4.0, 55°C, 111% relative activity); Sclerotinia sclerotiorum [Ben Abdelmalek-Khedher 2008]
- CaCl2 (5 mM, slight activation); Bacillus sp. (in: Bacteria) [Burhan 2003]
- CaCl2 (76% activation of isozyme alpha-amylase I at 1 mM); Heterorhabditis bacteriophora [Mohamed 2004]
- CaCl2 (incubated in different concentrations 0.5-100 mM at 25°C overnight, with 10 mM EDTA, significant activation, with two apparent dissociation constants K1: 0.3 mM and K2: 5.4 mM); Vigna radiata [Tripathi 2008]
- CaCl2 (maximal activity at 0.1 mM, higher concentrations inhibit activity); Morimus funereus [Dojnov 2008]
- CaCl2 (the reusability of the immobilized enzymes are similar in starch hydrolysis reaction medium containing either 5 mM or 0.25 mM CaCl2); Bacillus licheniformis [Tee 2009]
- Cd2+ (activation); Thermomyces lanuginosus [Petrova 2000]
- chloride (is a weak allosteric enzyme activator); Pseudoalteromonas haloplanktis [D'Amico 2006]
- chloride (presence of chloride ions is essential for activity. 20 mM NaCl is sufficient for maximum activity. NaCl is not inhibitory below 250 mM); Oryzias latipes [Mizutani 2012]
- Cl- (10-100 mM, activates); Homo sapiens [Rauscher 1984a]
- Cl- (activates); Tenebrio molitor, Mesocentrotus nudus [Buonocore 1976b, Nakatani 1996]
- Cl- (activates isoenzyme IC and IW); Gammarus palustris [Guarna 1995]
- Cl- (activation above 10 mM); Homo sapiens [Hillmann 1974]
- Cl- (required); Homo sapiens [Pierre 1984]
- Co2+ (0.5 mM, enhances activity); Thermoactinomyces sp. [Obi 1984]
- Co2+ (1 mM CoCl2, slightly enhances activity); Sulfolobus acidocaldarius [Choi KH 2015]
- Co2+ (1 mM, 3.06fold activation); Geobacillus thermoleovorans [Uma Maheswar Rao 2007]
- Co2+ (162% relative activity at 5 mM, at 80°C and pH 5.0); Geobacillus sp. [Dheeran 2010]
- Co2+ (5 mM, about 70% activation); Ruminobacter amylophilus [McWethy 1977]
- Co2+ (5 mM, strong stimulation); Alkalimonas amylolytica [Wang 2006]
- Co2+ (58% activation at 1 mM); Aspergillus oryzae [Bhanja Dey 2015]
- Co2+ (activates); Vibrio sp., Aspergillus oryzae [Najafi 2005a, Abdullah 2015]
- Co2+ (activates and enhances structural enzyme stability); Bacillus amyloliquefaciens [De 2005]
- Co2+ (activates the recombinant chimeric mutant amylase); Geobacillus thermoleovorans, Bacillus acidicola [Parashar 2016]
- Co2+ (slight activation of isozyme AI-2, slight inhibition of isozymes AI-1 and AII); Meretrix lusoria [Tsao 2004]
- Co2+ (slightly activating); Bifidobacterium longum [Lee 2016]
- Co2+ activation of isozyme BAA at 10 mM; Bacillus sp. (in: Bacteria) [Bernhardsdotter 2005]
- Cr3+ (140% relative activity at 10 mM); Geobacillus sp. [Mollania 2010]
- Cs+ (1 mM, 1.13fold activation of wild-type enzyme); Bacillus subtilis [Liu 2008a]
- Cu2+ (1 mM, 37°C, 30 min, pH 6.5, 100% relative activity); Streptomyces gulbargensis [Syed 2009]
- Cu2+ (5 mM, slight activation); Ruminobacter amylophilus [McWethy 1977]
- Cu2+ (activates); Penicillium brevicompactum [Balkan 2010]
- Cu2+ (enhances the enzyme activity with 5 mM Cu2+, 120% relative activity, and with 10 mM 87% relative activity, pH 5.0, 50°C); Bacillus amyloliquefaciens [Gangadharan 2009]
- Cu2+ (measured activity about 8090%); Bacillus subtilis [Cho 2007]
- Cu2+ (slightly improves enzymatic activity); Geobacillus stearothermophilus [Al-Qodah 2006]
- CuCl (1 mM, 34% inhibition); Apis mellifera [Babacan 2007]
- EDTA (112% relative activity at 2 mM EDTA for salivary gland alpha-amylase); Glyphodes pyloalis [Yezdani 2010]
- EDTA (2 mM, pH 6.5, 50°C, 40% relative activity); Haliotis discus discus [Nikapitiya 2009]
- F- (stimulates); Bacillus licheniformis [Krishnan 1983]
- Fe2+ (0.5 mM, enhances activity); Thermoactinomyces sp. [Obi 1984]
- Fe2+ (1 mM, 2.72fold activation); Geobacillus thermoleovorans [Uma Maheswar Rao 2007]
- Fe2+ (5 mM, slight activation); Ruminobacter amylophilus [McWethy 1977]
- Fe2+ (activates); Aspergillus awamori, Vibrio sp., Aspergillus oryzae [Anindyawati 1998, Najafi 2005a, Patel 2005]
- Fe2+ (activates 22% at 5 mM); Tepidimonas fonticaldi [Allala 2019]
- Fe2+ (the activity is increased by approximately 15% by 1 mM Fe2+); Bacillus sp. (in: Bacteria) [Asoodeh 2010]
- Fe3+ (133% relative activity at 5 mM, at 80°C and pH 5.0); Geobacillus sp. [Dheeran 2010]
- Fe3+ (activates 152% at 1 mM); Arthrobacter agilis [Kim 2017]
- Fe3+ (activates slightly); Vibrio sp. [Najafi 2005a]
- Fe3+ (activity about 120%); Bacillus subtilis [Cho 2007]
- Hg2+ (activity inhibited); Bacillus subtilis [Cho 2007]
- HgCl2 (1 mM, 13% inhibition); Apis mellifera [Babacan 2007]
- K+ (1 mM, increases activity by 16%); Thermotoga petrophila [Hameed 2017]
- K+ (105% relative activity at 10 mM); Geobacillus sp. [Mollania 2010]
- K+ (131% relative activity at 5 mM, at 80°C and pH 5.0); Geobacillus sp. [Dheeran 2010]
- K+ (248% relative activity at 20 mM K+ for midgut alpha-amylase and 223% relative activity at 20 mM K+ for salivary gland alpha-amylase); Glyphodes pyloalis [Yezdani 2010]
- K+ (5 mM, slight activation); Ruminobacter amylophilus [McWethy 1977]
- K+ (activates 10% at 1 mM); Arthrobacter agilis [Kim 2017]
- K+ (activity of the enzyme in KCl is equal to that in NACl, indicating that the type of monovalent cation is not critical to the activity); Haloarcula japonica [Onodera 2013]
- K+ (optimal activation at 10 mM); Micrococcus luteus [Ilori 1997]
- K+ (slight activation of isozymes AI-1 and AII, slight inhibition of isozyme AI-2); Meretrix lusoria [Tsao 2004]
- KCl (2 mM, pH 6.5, 50°C, 105% relative activity); Haliotis discus discus [Nikapitiya 2009]
- KCl (maximum amylase activity at 4 M NaCl or 4.5 M KCl, 70°C, and pH 8.5); Halorubrum xinjiangense [Moshfegh 2013]
- KCl (maximum amylase activity at 4 M NaCl or 4.5 M KCl, and retains about 6090% of the optimal activity at 23.5 M. The enzyme is less active in the presence of 0.51.5 M of each salt, and no activity is observed in absence of the salts. The inactivation at low-salt concentrations is reversible by increasing the salt concentration); Halorubrum xinjiangense [Moshfegh 2013]
- KCN (10 mM, 82% inhibition); Thermomonospora vulgaris [Allam 1975]
- Li+ (5 mM, slight activation); Ruminobacter amylophilus [McWethy 1977]
- Li+ (slight activation of isozymes AI-1 and AI-2, slight inhibition of isozyme AII); Meretrix lusoria [Tsao 2004]
- Mg2+; Bacillus subtilis, Bacillus licheniformis [Kindle 1983]
- Mg2+ (1 mM MhCl2, slightly enhances activity); Sulfolobus acidocaldarius [Choi KH 2015]
- Mg2+ (1 mM, 1.72fold activation); Geobacillus thermoleovorans [Uma Maheswar Rao 2007]
- Mg2+ (1 mM, 37°C, 30 min, pH 6.5, 98% relative activity); Streptomyces gulbargensis [Syed 2009]
- Mg2+ (1 mM, pH 8.0, 24 h at 4°C, 111% and 107% residual activity for Amy I and Amy II, respectively); Eisenia fetida [Ueda 2008]
- Mg2+ (118% relative activity at 5 mM, at 80°C and pH 6.5); Bacillus mojavensis [Hmidet 2010]
- Mg2+ (13% activation at 1 mM); Aspergillus oryzae [Bhanja Dey 2015]
- Mg2+ (2 ions per enzyme molecule); Bacteroides thetaiotaomicron [Koropatkin 2010]
- Mg2+ (38% activation at 5 mM); Bacillus amyloliquefaciens [Du 2018]
- Mg2+ (40 mM magnesium acetate, enhances activity of the membrane-bound enzyme to 216% of the control); Bacillus subtilis [Maentsaelae 1979]
- Mg2+ (5 mM, slight activation); Ruminobacter amylophilus [McWethy 1977]
- Mg2+ (activates); Vibrio sp., Bacillus mojavensis, Anoxybacillus sp. AH1 [Najafi 2005a, Hmidet 2010, Acer 2016]
- Mg2+ (activates 13% at 5 mM); Tepidimonas fonticaldi [Allala 2019]
- Mg2+ (activates 34% at 5 mM); Trichoderma pseudokoningii [Abdulaal 2018]
- Mg2+ (activates 6.9% at 1 mM); Paenibacillus sp. SSG-1 [Xu 2018]
- Mg2+ (activates the recombinant chimeric mutant amylase); Geobacillus thermoleovorans, Bacillus acidicola [Parashar 2016]
- Mg2+ (activation); Thermomyces lanuginosus [Petrova 2000]
- Mg2+ (inhibitor when added in concentrations from 50 mM to 200 mM. The maximum inhibitory effect is obtained at 100 mM, inhibiting only 10% of the initial activity); Haloferax mediterranei [Perez-Pomares 2003]
- Mg2+ (optimal activation at 10 mM); Micrococcus luteus [Ilori 1997]
- Mg2+ (required); Alicyclobacillus acidocaldarius, Lepidium sativum [Kindle 1983, Kato-Noguchi 2010]
- Mg2+ (slight activation of isozymes AI-1 and AI-2, and AII); Meretrix lusoria [Tsao 2004]
- Mg2+ (slightly improves enzymatic activity); Geobacillus stearothermophilus [Al-Qodah 2006]
- Mg2+ (stimulates); Bacillus licheniformis, Kocuria varians, Bacteria, Lipomyces starkeyi [Krishnan 1983, Adeleye 1990, Sugita 1997, Kang 2004]
- Mg2+ (the activity is increased by approximately 15% by 10 mM Mg2+); Bacillus sp. (in: Bacteria) [Asoodeh 2010]
- MgCl2 (1 mM, 22% inhibition); Apis mellifera [Babacan 2007]
- MgCl2 (5 mM, pH 4.0, 55°C, 103% relative activity); Sclerotinia sclerotiorum [Ben Abdelmalek-Khedher 2008]
- Mn2+ (0.5 mM, enhances activity); Thermoactinomyces sp. [Obi 1984]
- Mn2+ (1 mM, 1.34fold activation); Geobacillus thermoleovorans [Uma Maheswar Rao 2007]
- Mn2+ (1 mM, 37°C, 30 min, pH 6.5, 96% relative activity); Streptomyces gulbargensis [Syed 2009]
- Mn2+ (1 mM, pH 8.0, 24 h at 4°C, 108% and 102% residual activity for Amy I and Amy II, respectively); Eisenia fetida [Ueda 2008]
- Mn2+ (140% relative activity at 10 mM); Geobacillus sp. [Mollania 2010]
- Mn2+ (191% relative activity at 5 mM, at 80°C and pH 5.0); Geobacillus sp. [Dheeran 2010]
- Mn2+ (activates); Zabrotes subfasciatus, Vibrio sp., Aspergillus oryzae, Penicillium brevicompactum, Bacillus cereus [Pelegrini 2006, Najafi 2005a, Patel 2005, Balkan 2010, Homaei 2016]
- Mn2+ (activates at 10 mM); Bacillus sp. (in: Bacteria) [Pancha 2010]
- Mn2+ (activation); Thermomyces lanuginosus [Petrova 2000]
- Mn2+ (activation of isozymes AI-1 and AI-2, and AII); Meretrix lusoria [Tsao 2004]
- Mn2+ (measured activity about 8090%); Bacillus subtilis [Cho 2007]
- Mn2+ (slightly improves enzymatic activity); Geobacillus stearothermophilus [Al-Qodah 2006]
- MoO42- (10-100 mM, stimulates); Bacillus licheniformis [Krishnan 1983]
- Na+ (120% relative activity at 10 mM Na+ for midgut alpha-amylase and 183% relative activity at 20 mM Na+ for salivary gland alpha-amylase); Glyphodes pyloalis [Yezdani 2010]
- Na+ (142% relative activity at 5 mM, at 80°C and pH 5.0); Geobacillus sp. [Dheeran 2010]
- Na+ (5 mM, slight activation); Ruminobacter amylophilus [McWethy 1977]
- Na+ (activates); Penicillium brevicompactum [Balkan 2010]
- Na+ (activates 15% at 1 mM); Arthrobacter agilis [Kim 2017]
- Na+ (activates 15% at 1 mM, 61% at 10 mM); Bacillus sp. dsh19-1 [Dou 2018]
- Na+ (activation of isozymes AI-1 and AI-2, and AII); Meretrix lusoria [Tsao 2004]
- Na+ (activity is promoted by 0.5-2.0% NaCl); Bacteria [Sugita 1997]
- Na+ (optimal activation at 5 mM); Micrococcus luteus [Ilori 1997]
- Na+ (optimal salinity: 10% NaCl); Halomonas meridiana [Coronado 2000]
- Na+ (stimulates); Bacillus licheniformis [Krishnan 1983]
- Na+ activation of isozyme BAA at 10 mM; Bacillus sp. (in: Bacteria) [Bernhardsdotter 2005]
- Na2SO4 (1 M, 4fold increase in activity); Gracilibacillus dipsosauri [Deutch 2002]
- NaCl (18% activation of isozyme alpha-amylase I at 1 mM, 21% at 10 mM); Heterorhabditis bacteriophora [Mohamed 2004]
- NaCl (2 mM, pH 6.5, 50°C, 100% relative activity); Haliotis discus discus [Nikapitiya 2009]
- NaCl (AmyH is very halophilic, but is also active in absence of salt, denaturation by urea occurs only in absence of NaCl); Haloarcula hispanica [Hutcheon 2005]
- NaCl (activates); Bacillus subtilis [Arabaci 2018]
- NaCl (activates, optimal at 2 M for highest enzyme activity, profile overview); Haloterrigena turkmenica [Santorelli 2016]
- NaCl (activation above 10 mM, 28% activation at 250 mM); Morimus funereus [Dojnov 2008]
- NaCl (enzyme AmyD-1 displays extreme salt tolerance, with the highest activity in the presence of 2.0 M NaCl and 60.5% of activity in 5.0 M NaCl, 40% inhibition at 5 M); Bacillus sp. dsh19-1 [Dou 2018]
- NaCl (maximal activity at 2.6 M NaCl. 83% and 95% of the maximum activity are observed at 0.6 and 4.2 M NaCl, respectively); Haloarcula japonica [Onodera 2013]
- NaCl (maximal activity at 3 M NaCl); Haloferax mediterranei [Perez-Pomares 2003]
- NaCl (maximum amylase activity at 4 M NaCl or 4.5 M KC, 70°C, and pH 8.5); Halorubrum xinjiangense [Moshfegh 2013]
- NaCl (maximum amylase activity at 4 M NaCl or 4.5 M KCl, and retains about 6090% of the optimal activity at 23.5 M. The enzyme is less active in the presence of 0.51.5 M of each salt, and no activity is observed in absence of the salts. The inactivation at low-salt concentrations is reversible by increasing the salt concentration); Halorubrum xinjiangense [Moshfegh 2013]
- NaCl (optimal NaCl concentration in the absence of chloroform is 4.3 M. No activity is detected below 1.7 M NaCl. In the presence of chloroform, optimal NaCl concentration is 4.3 M, and activity is not detected below 0.9 M); Haloarcula sp. [Fukushima 2005]
- NaCl (the enzyme is active over a broad range of salt concentrations, with optimum activity at 0.9 M. At 1.7, 2.6, and 4.3 M NaCl AmyB ist 80, 60, and 12% active, respectively. AmyB is a halophilic enzyme, but is still above 45% active in the absence of salt); Halothermothrix orenii [Tan 2008]
- NaCl (the enzyme is resistant against 4.5% NaCl); Halobacillus sp. amylus [Homaei 2016]
- NaCl (the enzyme is resistant to 11% NaCl); Bacillus sp. TSCVKK [Homaei 2016]
- NaCl (the enzyme is resistant to 4.5% NaCl); Bacillus sp. marini [Homaei 2016]
- NaCl (the enzyme is stable against 0.5-4.0 M, a salt-tolerant alpha-amylase); Zunongwangia profunda [Homaei 2016]
- NaCl (the enzyme is stable against 1.5 M NaCl); Bacillus sp. ALSHL3 [Homaei 2016]
- NaCl (the enzyme is stable against 10-17%); Streptomyces coelicolor A3 [Homaei 2016]
- NaCl (the enzyme is stable against 11-17%); Saccharopolyspora sp. A9 [Homaei 2016]
- NaCl (the enzyme is stable against 12%); Streptomyces sp. D1 [Homaei 2016]
- NaCl (the enzyme is stable against 3.5 M NaCl); Rossellomorea aquimaris [Homaei 2016]
- NH4+ (activates); Saitozyma flava [Galdino 2011]
- Ni2+ (1 mM, 1.23fold activation); Geobacillus thermoleovorans [Uma Maheswar Rao 2007]
- Ni2+ (1 mM, 37°C, 30 min, pH 6.5, 100% relative activity); Streptomyces gulbargensis [Syed 2009]
- Ni2+ (activates 19% at 5 mM); Tepidimonas fonticaldi [Allala 2019]
- Ni2+ (measured activity about 8090%); Bacillus subtilis [Cho 2007]
- Pb2+ (1 mM, 37°C, 30 min, pH 6.5, 91% relative activity); Streptomyces gulbargensis [Syed 2009]
- Pb2+ (1 mM, pH 8.0, 24 h at 4°C, 101% and 87% residual activity for Amy I and Amy II, respectively); Eisenia fetida [Ueda 2008]
- Pb2+ (5 mM, slight activation); Ruminobacter amylophilus [McWethy 1977]
- Pb2+ (activates slightly); Vibrio sp. [Najafi 2005a]
- PMSF (activates 12% at 1 mM); Arthrobacter agilis [Kim 2017]
- PO43- (100 mM, stimulates); Bacillus licheniformis [Krishnan 1983]
- Rb+ (1 mM, increases activity by 10%); Thermotoga petrophila [Hameed 2017]
- S2O32- (stimulates); Bacillus licheniformis [Krishnan 1983]
- SO32- (stimulates); Bacillus licheniformis [Krishnan 1983]
- SO42- (stimulates); Bacillus licheniformis [Krishnan 1983]
- Sr2+ (1 mM, 1.11fold activation of wild-type enzyme, no activation of mutant enzyme L134R/S320A); Bacillus subtilis [Liu 2008a]
- Sr2+ (1 mM, 37°C, 30 min, pH 6.5, 92% relative activity); Streptomyces gulbargensis [Syed 2009]
- Urea (132% relative activity at 8 mM urea for salivary gland alpha-amylase); Glyphodes pyloalis [Yezdani 2010]
- WO42- (stimulates); Bacillus licheniformis [Krishnan 1983]
- Zn2+ (22% activation at 5 mM); Bacillus amyloliquefaciens [Du 2018]
- Zn2+ (5 mM, slight activation); Ruminobacter amylophilus [McWethy 1977]
- ZnCl2 (5 mM, pH 4.0, 55°C, 104% relative activity); Sclerotinia sclerotiorum [Ben Abdelmalek-Khedher 2008]

References:
[Melasniemi 1987] Melasniemi, H. Characterization of alpha-amylase and pullulanase activities of Clostridium thermohydrosulfuricum. Evidence for a novel thermostable amylase (1987), Biochem. J., 246, 193-197.
[Beers 1990] Beers, E.P.; Duke, S.H. Characterization of alpha-amylase from shoots and cotyledons of pea (Pisum sativum L.) seedlings (1990), Plant Physiol., 92, 1154-1163.
[Obi 1984] Obi, S.K.C.; Odibo, F.J.C. Some properties of a highly thermostable alpha-amylase from a Thermoactibomyces sp. (1984), Can. J. Microbiol., 30, 780-785.
[Pierre 1984] Pierre, K.J.; Tung, K.K. alpha-Amylase. UV-method with maltotetraose (1984), Methods Enzym. Anal. , 3rd Ed. (Bergmeyer, H. U. , ed. ), 4, 146-151.
[Rauscher 1984a] Rauscher, E. alpha-Amylase. UV-method with maltoheptaose (1984), Methods Enzym. Anal. , 3rd Ed. (Bergmeyer, H. U. , ed. ), 4, 152-157.
[Krishnan 1983] Krishnan, T.; Chandra, A.K. Purification and characterization of alpha-amylase from Bacillus licheniformis CUMC305 (1983), Appl. Environ. Microbiol., 46, 430-437.
[Kindle 1983] Kindle, K.L. Characterization and production of thermostable alpha-amylase (1983), Appl. Biochem. Biotechnol., 8, 153-170.
[Maentsaelae 1979] Maentsaelae, P.; Zalkin, H. Membrane-bound and soluble extracellular alpha-amylase from Bacillus subtilis (1979), J. Biol. Chem., 254, 8540-8547.
[McWethy 1977] McWethy, S.J.; Hartman, P.A. Purification and some properties of an extracellular alpha-amylase from Bacteroides amylophilus (1977), J. Bacteriol., 129, 1537-1544.
[Buonocore 1976b] Buonocore, V.; Poerio, E.; Silano, V.; Tomasi, M. Physical and catalytic properties of alpha-amylase from Tenebrio molitor L. larvae (1976), Biochem. J., 153, 621-625.
[Allam 1975] Allam, A.M.; Hussein, A.M.; Ragab, A.M. Amylase of the thermophilic actinomycete Thermomonospora vulgaris (1975), Z. Allg. Mikrobiol., 15, 393-398.
[Nakatani 1996] Nakatani, H.; Kobayashi, I. Enzymatic properties of alpha-amylase from sea urchin, Strongylocentrotus nudas (1996), Comp. Biochem. Physiol. B, 113, 383-386.
[Guarna 1995] Guarna, M.M.; Borowsky, R.L. Biochemical properties of amylase isoenzymes from Gammarus palustris. A comparative study (1995), Comp. Biochem. Physiol. B, 112, 619-628.
[Anindyawati 1998] Anindyawati, T.; Melliawati, R.; Ito, K.; Iizuka, M.; Minamiura, N. Three Different Types of ?-Amylases from Aspergillus awamori KT-11: Their Purifications, Properties, and Specificities. (1998), Biosci. Biotechnol. Biochem., 62, 1351-1357.
[Coronado 2000] Coronado, M.J.; Vargas, C.; Hofemeister, J.; Ventosa, A.; Nieto, J.J. Production and biochemical characterization of an alpha-amylase from the moderate halophile Halomonas meridiana (2000), FEMS Microbiol. Lett., 183, 67-71.
[Ilori 1997] Ilori, M.O.; Amund, O.O.; Omidiji, O. Purification and properties of an alpha-amylase produced by a cassava-fermenting strain of Micrococcus luteus (1997), Folia Microbiol. (Praha), 42, 445-449.
[Adeleye 1990] Adeleye, A.I. Purification and properties of alpha-amylase from Micrococcus varians (1990), J. Basic Microbiol., 30, 717-722.
[Sugita 1997] Sugita, H.; Kuruma, A.; Deguchi, Y. Purification and Some Properties of an ?-Amylase from an Anaerobic Bacterium Isolated from Coastal Sediment. (1997), Biosci. Biotechnol. Biochem., 61, 1757-1759.
[Hillmann 1974] Hillmann, G. Messung durch Endpunktbestimmung auf Papier (1974), Methods Enzym. Anal. , 3rd Ed. (Bergmeyer, H. U. , ed. ), 1, 936-943.
[Petrova 2000] Petrova, S.D.; Ilieva, S.Z.; Bakalova, N.G.; Atev, A.P.; Bhat, M.K.; Kolev, D.N. Production and characterization of extracellular alpha-amylases from the thermophilic fungus Thermomyces lanuginosus (wild and mutant strains) (2000), Biotechnol. Lett., 22, 1619-1624.
[Deutch 2002] Deutch, C.E. Characterization of a salt-tolerant extracellular alpha-amylase from Bacillus dipsosauri (2002), Lett. Appl. Microbiol., 35, 78-84.
[Burhan 2003] Burhan, A.; Nisa, U.; Gokhan, C.; Omer, C.; Ashabil, A.; Osman, G. Enzymatic properties of a novel thermostable, thermophilic, alkaline and chelator-resistant amylase from an alkaliphilic Bacillus sp. isolate ANT-6 (2003), Proc. Biochem., 38, 1397-1403.
[Pelegrini 2006] Pelegrini, P.B.; Murad, A.M.; Grossi-de-Sa, M.F.; Mello, L.V.; Romeiro, L.A.; Noronha, E.F.; Caldas, R.A.; Franco, O.L. Structure and enzyme properties of Zabrotes subfasciatus alpha-amylase (2006), Arch. Insect Biochem. Physiol., 61, 77-86.
[Mohamed 2004] Mohamed, M.A. Purification and characterization of alpha-amylase from the infective juveniles of the nematode Heterorhabditis bacteriophora (2004), Comp. Biochem. Physiol. B, 139, 1-9.
[Najafi 2005a] Najafi, M.F.; Kembhavi, A. One step purification and characterization of an extracellular alpha-amylase from marine Vibrio sp. (2005), Enzyme Microb. Technol., 36, 535-539.
[Hutcheon 2005] Hutcheon, G.W.; Vasisht, N.; Bolhuis, A. Characterisation of a highly stable alpha-amylase from the halophilic archaeon Haloarcula hispanica (2005), Extremophiles, 9, 487-495.
[Kang 2004] Kang, H.K.; Lee, J.H.; Kim, D.; Day, D.F.; Robyt, J.F.; Park, K.H.; Moon, T.W. Cloning and expression of Lipomyces starkeyi alpha-amylase in Escherichia coli and determination of some of its properties (2004), FEMS Microbiol. Lett., 233, 53-64.
[Tsao 2004] Tsao, C.; Hsu, Y.; Chao, L.; Jiang, S. Purification and characterization of three amylases from viscera of hard clam Meretrix lusoria (2004), Fish. Sci., 70, 174-182.
[De 2005] De, M.; Das, K.P.; Chakrabartty, P.K. Purification and characterization of alpha-amylase from Bacillus amyloliquefaciens NCIM 2829 (2005), Indian J. Biochem. Biophys., 42, 287-294.
[Patel 2005] Patel, A.K.; Nampoothiri, K.M.; Ramachandran, S.; Szakacs, G.; Pandey, A. Partial purification and characterization of alpha-amylase produced by Aspergillus oryzae using spent-brewing grains (2005), Indian J. Biotechnol., 4, 336-341.
[Ezeji 2006] Ezeji, T.C.; Bahl, H. Purification, characterization, and synergistic action of phytate-resistant alpha-amylase and alpha-glucosidase from Geobacillus thermodenitrificans HRO10 (2006), J. Biotechnol., 125, 27-38.
[D'Amico 2006] D'Amico, S.; Sohier, J.S.; Feller, G. Kinetics and energetics of ligand binding determined by microcalorimetry: insights into active site mobility in a psychrophilic alpha-amylase (2006), J. Mol. Biol., 358, 1296-1304.
[Bernhardsdotter 2005] Bernhardsdotter, E.C.; Ng, J.D.; Garriott, O.K.; Pusey, M.L. Enzymic properties of an alkaline chelator-resistant alpha-amylase from an alkaliphilic Bacillus sp. isolate L1711 (2005), Process Biochem., 40, 2401-2408.
[Uma Maheswar Rao 2007] Uma Maheswar Rao, J.L.; Satyanarayana, T. Purification and characterization of a hyperthermostable and high maltogenic alpha-amylase of an extreme thermophile Geobacillus thermoleovorans (2007), Appl. Biochem. Biotechnol., 142, 179-193.
[Liu 2008a] Liu, Y.H.; Lu, F.P.; Li, Y.; Yin, X.B.; Wang, Y.; Gao, C. Characterisation of mutagenised acid-resistant alpha-amylase expressed in Bacillus subtilis WB600 (2008), Appl. Microbiol. Biotechnol., 78, 85-94.
[Wang 2006] Wang, N.; Zhang, Y.; Wang, Q.; Liu, J.; Wang, H.; Xue, Y.; Ma, Y. Gene cloning and characterization of a novel alpha-amylase from alkaliphilic Alkalimonas amylolytica (2006), Biotechnol. J., 1, 1258-1265.
[Al-Qodah 2006] Al-Qodah, Z. Production and characterization of thermostable alpha-amylase by thermophilic Geobacillus stearothermophilus (2006), Biotechnol. J., 1, 850-857.
[Dojnov 2008] Dojnov, B.; Bozic, N.; Nenadovic, V.; Ivanovic, J.; Vujcic, Z. Purification and properties of midgut alpha-amylase isolated from Morimus funereus (Coleoptera: Cerambycidae) larvae (2008), Comp. Biochem. Physiol. B, 149, 153-160.
[Babacan 2007] Babacan, S.; Rand, A.G. Characterization of honey amylase (2007), J. Food Sci., 72, C050-C055.
[Cho 2007] Cho, M.H.; Park, S.E.; Lee, M.H.; Ha, S.J.; Kim, H.Y.; Kim, M.J.; Lee, S.J.; Madsen, S.M.; Park, C.S. Extracellular secretion of a maltogenic amylase from Lactobacillus gasseri ATCC33323 in Lactococcus lactis MG1363 and its application on the production of branched maltooligosaccharides (2007), J. Microbiol. Biotechnol., 17, 1521-1526.
[Gangadharan 2009] Gangadharan, D.; Nampoothiri, K.M.; Sivaramakrishnan, S.; Pandey, A. Biochemical characterization of raw-starch-digesting alpha amylase purified from Bacillus amyloliquefaciens (2009), Appl. Biochem. Biotechnol., 158, 653-662.
[Tripathi 2008] Tripathi, P.; Hofmann, H.; Kayastha, A.M.; Ulbrich-Hofmann, R. Conformational stability and integrity of alpha-amylase from mung beans: evidence of kinetic intermediate in GdmCl-induced unfolding (2008), Biophys. Chem., 137, 95-99.
[Tee 2009] Tee, B.L.; Kaletunc, G. Immobilization of a thermostable alpha-amylase by covalent binding to an alginate matrix increases high temperature usability (2009), Biotechnol. Prog., 25, 436-445.
[Ueda 2008] Ueda, M.; Asano, T.; Nakazawa, M.; Miyatake, K.; Inouye, K. Purification and characterization of novel raw-starch-digesting and cold-adapted alpha-amylases from Eisenia foetida (2008), Comp. Biochem. Physiol. B, 150, 125-130.
[Nikapitiya 2009] Nikapitiya, C.; Oh, C.; Whang, I.; Kim, C.G.; Lee, Y.H.; Kim, S.J.; Lee, J. Molecular characterization, gene expression analysis and biochemical properties of alpha-amylase from the disk abalone, Haliotis discus discus (2009), Comp. Biochem. Physiol. B, 152, 271-281.
[Syed 2009] Syed, D.G.; Agasar, D.; Pandey, A. Production and partial purification of alpha-amylase from a novel isolate Streptomyces gulbargensis (2009), J. Ind. Microbiol. Biotechnol., 36, 189-194.
[Ben Abdelmalek-Khedher 2008] Ben Abdelmalek-Khedher, I.; Urdaci, M.C.; Limam, F.; Schmitter, J.M.; Marzouki, M.N.; Bressollier, P. Purification, characterization, and partial primary sequence of a major-maltotriose-producing alpha-amylase, ScAmy43, from Sclerotinia sclerotiorum (2008), J. Microbiol. Biotechnol., 18, 1555-1563.
[Tan 2008] Tan, T.C.; Mijts, B.N.; Swaminathan, K.; Patel, B.K.; Divne, C. Crystal structure of the polyextremophilic alpha-amylase AmyB from Halothermothrix orenii: details of a productive enzyme-substrate complex and an N-domain with a role in binding raw starch (2008), J. Mol. Biol., 378, 852-870.
[Mohamed 2010] Mohamed, S.A.; Drees, E.A.; El-Badry, M.O.; Fahmy, A.S. Biochemical properties of alpha-amylase from peel of Citrus sinensis cv. Abosora (2010), Appl. Biochem. Biotechnol., 160, 2054-2065.
[Hmidet 2010] Hmidet, N.; Maalej, H.; Haddar, A.; Nasri, M. A Novel alpha-amylase from Bacillus mojavensis A21: Purification and biochemical characterization (2010), Appl. Biochem. Biotechnol., 162, 1018-1030.
[Dheeran 2010] Dheeran, P.; Kumar, S.; Jaiswal, Y.K.; Adhikari, D.K. Characterization of hyperthermostable alpha-amylase from Geobacillus sp. IIPTN (2010), Appl. Microbiol. Biotechnol., 86, 1857-1866.
[Yezdani 2010] Yezdani, E.; Sendi, J.J.; Zibaee, A.; Ghadamyari, M. Enzymatic properties of alpha-amylase in the midgut and the salivary glands of mulberry moth, Glyphodes pyloalis Walker (Lepidoptera: Pyralidae) (2010), C. R. Biol., 333, 17-22.
[Liu 2010b] Liu, Y.; Shen, W.; Shi, G.Y.; Wang, Z.X. Role of the calcium-binding residues Asp231, Asp233, and Asp438 in alpha-amylase of Bacillus amyloliquefaciens as revealed by mutational analysis (2010), Curr. Microbiol., 60, 162-166.
[Mollania 2010] Mollania, N.; Khajeh, K.; Hosseinkhani, S.; Dabirmanesh, B. Purification and characterization of a thermostable phytate resistant alpha-amylase from Geobacillus sp. LH8 (2010), Int. J. Biol. Macromol., 46, 27-36.
[Asoodeh 2010] Asoodeh, A.; Chamani, J.; Lagzian, M. A novel thermostable, acidophilic alpha-amylase from a new thermophilic Bacillus sp. Ferdowsicous isolated from Ferdows hot mineral spring in Iran: Purification and biochemical characterization (2010), Int. J. Biol. Macromol., 46, 289-297.
[Galdino 2011] Galdino, A.S.; Silva, R.N.; Lottermann, M.T.; Alvares, A.C.; de Moraes, L.M.; Torres, F.A.; de Freitas, S.M.; Ulhoa, C.J. Biochemical and structural characterization of Amy1: an alpha-amylase from Cryptococcus flavus expressed in Saccharomyces cerevisiae (2011), Enzyme Res., 2011, 157294.
[Pancha 2010] Pancha, I.; Jain, D.; Shrivastav, A.; Mishra, S.K.; Shethia, B.; Mishra, S.; V P, M.; Jha, B. A thermoactive alpha-amylase from a Bacillus sp. isolated from CSMCRI salt farm (2010), Int. J. Biol. Macromol., 47, 288-291.
[Chi 2010] Chi, M.C.; Chen, Y.H.; Wu, T.J.; Lo, H.F.; Lin, L.L. Engineering of a truncated alpha-amylase of Bacillus sp. strain TS-23 for the simultaneous improvement of thermal and oxidative stabilities (2010), J. Biosci. Bioeng., 109, 531-538.
[Kato-Noguchi 2010] Kato-Noguchi, H.; Macias, F.A.; Molinillo, J.M. Structure-activity relationship of benzoxazinones and related compounds with respect to the growth inhibition and alpha-amylase activity in cress seedlings (2010), J. Plant Physiol., 167, 1221-1225.
[Balkan 2010] Balkan, B.; Ertan, F. The production of a new fungal alpha-amylase degraded the raw starch by means of solid-state fermentation (2010), Prep. Biochem. Biotechnol., 40, 213-228.
[Koropatkin 2010] Koropatkin, N.M.; Smith, T.J. SusG: a unique cell-membrane-associated alpha-amylase from a prominent human gut symbiont targets complex starch molecules (2010), Structure, 18, 200-215.
[Onodera 2013] Onodera, M.; Yatsunami, R.; Tsukimura, W.; Fukui, T.; Nakasone, K.; Takashina, T.; Nakamura, S. Gene analysis, expression, and characterization of an intracellular alpha-amylase from the extremely halophilic archaeon Haloarcula japonica (2013), Biosci. Biotechnol. Biochem., 77, 281-288.
[Moshfegh 2013] Moshfegh, M.; Shahverdi, A.R.; Zarrini, G.; Faramarzi, M.A. Biochemical characterization of an extracellular polyextremophilic alpha-amylase from the halophilic archaeon Halorubrum xinjiangense (2013), Extremophiles, 17, 677-687.
[Perez-Pomares 2003] Perez-Pomares, F.; Bautista, V.; Ferrer, J.; Pire, C.; Marhuenda-Egea, F.C.; Bonete, M.J. alpha-Amylase activity from the halophilic archaeon Haloferax mediterranei (2003), Extremophiles, 7, 299-306.
[Fukushima 2005] Fukushima, T.; Mizuki, T.; Echigo, A.; Inoue, A.; Usami, R. Organic solvent tolerance of halophilic alpha-amylase from a Haloarchaeon, Haloarcula sp. strain S-1 (2005), Extremophiles, 9, 85-89.
[Mizutani 2012] Mizutani, K.; Toyoda, M.; Otake, Y.; Yoshioka, S.; Takahashi, N.; Mikami, B. Structural and functional characterization of recombinant medaka fish alpha-amylase expressed in yeast Pichia pastoris (2012), Biochim. Biophys. Acta, 1824, 954-962.
[Choi KH 2015] Choi KH, Cha J. Membrane-bound amylopullulanase is essential for starch metabolism of Sulfolobus acidocaldarius DSM639 (2015), Extremophiles, 19, 909-920.
[Hameed 2017] Hameed, U.; Price, I.; Ikram-Ul-Ha, I.; Ke, A.; Wilson, D.; Mirza, O. Functional characterization and crystal structure of thermostable amylase from Thermotoga petrophila, reveals high thermostability and an unusual form of dimerization (2017), Biochim. Biophys. Acta, 1865, 1237-1245 .
[Kim 2017] Kim, S.M.; Park, H.; Choi, J.I. Cloning and characterization of cold-adapted alpha-amylase from antarctic Arthrobacter agilis (2017), Appl. Biochem. Biotechnol., 181, 1048-1059 .
[Peng 2018] Peng, H.; Li, R.; Li, F.; Zhai, L.; Zhang, X.; Xiao, Y.; Gao, Y. Extensive hydrolysis of raw rice starch by a chimeric alpha-amylase engineered with alpha-amylase (AmyP) and a starch-binding domain from Cryptococcus sp. S-2 (2018), Appl. Microbiol. Biotechnol., 102, 743-750 .
[Bhanja Dey 2015] Bhanja Dey, T.; Banerjee, R. Purification, biochemical characterization and application of alpha-amylase produced by Aspergillus oryzae IFO-30103 (2015), Biocatal. Agricult. Biotechnol., 4, 83-90 .
[Abdulaal 2018] Abdulaal, W.H. Purification and characterization of alpha-amylase from Trichoderma pseudokoningii (2018), BMC Biochem., 19, 4 .
[Dou 2018] Dou, S.; Chi, N.; Zhou, X.; Zhang, Q.; Pang, F.; Xiu, Z. Molecular cloning, expression, and biochemical characterization of a novel cold-active alpha-amylase from Bacillus sp. dsh19-1 (2018), Extremophiles, 22, 739-749 .
[Acer 2016] Acer, O.e.; Bekler, F.M.; Pirinccioglu, H.; Gueven, R.G.; Gueven, K. Purification and characterization of thermostable and detergent-stable alpha-amylase from Anoxybacillus sp. AH1 (2016), Food Technol. Biotechnol., 54, 70-77 .
[Du 2018] Du, R.; Song, Q.; Zhang, Q.; Zhao, F.; Kim, R.C.; Zhou, Z.; Han, Y. Purification and characterization of novel thermostable and Ca-independent alpha-amylase produced by Bacillus amyloliquefaciens BH072 (2018), Int. J. Biol. Macromol., 115, 1151-1156 .
[Allala 2019] Allala, F.; Bouacem, K.; Boucherba, N.; Azzouz, Z.; Mechri, S.; Sahnoun, M.; Benallaoua, S.; Hacene, H.; Jaouadi, B.; Bouanane-Darenfed, A. Purification, biochemical, and molecular characterization of a novel extracellular thermostable and alkaline alpha-amylase from Tepidimonas fonticaldi strain HB23 (2019), Int. J. Biol. Macromol., 132, 558-574 .
[Homaei 2016] Homaei, A.; Ghanbarzadeh, M.; Monsef, F. Biochemical features and kinetic properties of alpha-amylases from marine organisms (2016), Int. J. Biol. Macromol., 83, 306-314 .
[Santorelli 2016] Santorelli, M.; Maurelli, L.; Pocsfalvi, G.; Fiume, I.; Squillaci, G.; La Cara, F.; Del Monaco, G.; Morana, A. Isolation and characterisation of a novel alpha-amylase from the extreme haloarchaeon Haloterrigena turkmenica (2016), Int. J. Biol. Macromol., 92, 174-184 .
[Lee 2016] Lee, H.W.; Jeon, H.Y.; Choi, H.J.; Kim, N.R.; Choung, W.J.; Koo, Y.S.; Ko, D.S.; You, S.; Shim, J.H. Characterization and application of BiLA, a psychrophilic alpha-amylase from Bifidobacterium longum (2016), J. Agric. Food Chem., 64, 2709-2718 .
[Roy 2015] Roy, J.K.; Manhar, A.K.; Nath, D.; Mandal, M.; Mukherjee, A.K. Cloning and extracellular expression of a raw starch digesting alpha-amylase (Blamy-I) and its application in bioethanol production from a non-conventional source of starch (2015), J. Basic Microbiol., 55, 1287-1298 .
[Parashar 2016] Parashar, D.; Satyanarayana, T. A chimeric alpha-amylase engineered from Bacillus acidicola and Geobacillus thermoleovorans with improved thermostability and catalytic efficiency (2016), J. Ind. Microbiol. Biotechnol., 43, 473-484 .
[Emampour 2015] Emampour, M.; Noghabi, K.; Zahiri, H. Molecular cloning and biochemical characterization of a novel cold-adapted alpha-amylase with multiple extremozyme characteristics (2015), J. Mol. Catal. B, 111, 79-86 .
[Abdullah 2015] Abdullah, R.; Ikram-Ul-Ha, I. Purification and characterisation of alpha-amylase produced by mutant strain of Aspergillus oryzae EMS-18 (2015), Nat. Prod. Res., 29, 710-716 .
[Arabaci 2018] Arabaci, N.; Arikan, B. Isolation and characterization of a cold-active, alkaline, detergent stable alpha-amylase from a novel bacterium Bacillus subtilis N8 (2018), Prep. Biochem. Biotechnol., 48, 419-426 .
[Xu 2018] Xu, Q.; Cao, Y.; Li, X.; Liu, L.; Qin, S.; Wang, Y.; Cao, Y.; Xu, H.; Qiao, D. Purification and characterization of a novel intracellular alpha-amylase with a wide variety of substrates hydrolysis and transglycosylation activity from Paenibacillus sp. SSG-1 (2018), Protein Expr. Purif., 144, 62-70 .
[Sanchez 2019] Sanchez, A.C.; Ravanal, M.C.; Andrews, B.A.; Asenjo, J.A. Heterologous expression and biochemical characterization of a novel cold-active alpha-amylase from the Antarctic bacteria Pseudoalteromonas sp. 2-3 (2019), Protein Expr. Purif., 155, 78-85 .